# The IZUMO Sperm-Egg Fusion Protein 1 (IZUMO1) Family (TC 8.A.55)

Transporter Classification Database family. Class 8: Accessory Factors Involved in Transport; subclass 8.A: Auxiliary transport proteins.

Essential sperm cell-surface protein required for fertilization by acting as a ligand for IZUMO1R/JUNO receptor on egg. The IZUMO1:IZUMO1R/JUNO interaction is a necessary adhesion event between sperm and egg that is required for fertilization but is not sufficient for cell fusion. The ligand-receptor interaction probably does not act as a membrane 'fusogen' (Klinovska et al. 2014). Epicatechin (EPC) is a flavonoid catechin, described as a powerful scavenger of a wide spectrum of reactive oxygen species (ROS) and a modulator of ex vivo sperm vitality. It provides protection to spermatozoa exposed to low temperatures (Baňas et al. 2023).